Reaction: sn-Glycerol 3-phosphate + Acyl-CoA <-> Coenzyme A + 2-Acyl-sn-glycerol 3-phosphate (SABIO-RK)